Compound: Xanthopterin-B2
KEGG compound C02333
Also called: 1-(7,8-Dihydro-2,4-dihydroxypteridin-6-yl)-2-hydroxypropan-1-one

[Properties]
Formula: C9H10N4O4
Exact mass: 238.0702
Mol weight: 238.20

[Reactions]
Sepiapterin + H2O <=> Xanthopterin-B2 + Ammonia (R02974, EC 3.5.4.24)

[Cross-references]
CAS: 14331-49-8
PubChem: 5383
ChEBI: 17953
NIKKAJI: J2.736.236B
